Curated chemical-gene interactions, Comparative Toxicogenomics Database
Organism: Mus musculus

Interactions in context:
- ABCB1 protein results in increased export of the compound (PMID 14550684)
- the compound affects the activity of [KCNJ3 mRNA co-treated with KCNJ5 mRNA] (PMID 22164246)
- the compound affects the activity of [KCNJ3 mRNA co-treated with KCNJ6 mRNA] (PMID 22164246)

Compound: Venlafaxine Hydrochloride (MeSH D000069470)
